Beta-catenin/TCF pathway
Organism: Homo sapiens
Source: CPAD, pathway

Members (4):
1. FRAT1, MAPRE1, PTTG1, UCHL1